Relations of Homo sapiens SLC1A6 in HumanCyc, through Pathway Commons
Pathway Commons derived these pairs by rule from the database's reactions. Any PMIDs belong to those reactions, and may not test the pair.

SLC1A6 catalyses a step that follows the step catalysed by ATP1A1 [PMID 2430951, 2477373, 2559024, 2838329, 7521911, 7791878 and 18 more]; ATP1A2 [PMID 2430951, 2477373, 2559024, 2838329, 7521911, 7791878 and 18 more]; ATP1A3 [PMID 2430951, 2477373, 2559024, 2838329, 7521911, 7791878 and 18 more]; ATP1A4 [PMID 2430951, 2477373, 2559024, 2838329, 7521911, 7791878 and 18 more]; ATP1B1 [PMID 2430951, 2477373, 2559024, 2838329, 7521911, 7791878 and 18 more]; ATP1B2 [PMID 2430951, 2477373, 2559024, 2838329, 7521911, 7791878 and 18 more]; ATP1B3 [PMID 2430951, 2477373, 2559024, 2838329, 7521911, 7791878 and 18 more]; FXYD2 [PMID 2430951, 2477373, 2559024, 2838329, 7521911, 7791878 and 14 more]; NKAIN1; NKAIN2; NKAIN3; NKAIN4; SLC24A2 [PMID 9478004, 10484410, 10662833, 11294880, 12379639, 14530974 and 1 more]; SLC24A3 [PMID 9478004, 10484410, 10662833, 11294880, 12379639, 14530974 and 1 more]; SLC24A4; SLC24A5 [PMID 7521911, 7791878, 7859077, 9108121, 11242046, 16116111 and 2 more]; SLC3A2 [PMID 7358676, 11242046, 11417227, 14530974, 14770310, 15151999 and 2 more]; SLC7A11 [PMID 7358676, 11242046, 11417227, 14530974, 14770310, 15151999 and 2 more]; SLC8A1; SLC8A2 [PMID 2484986, 12406570, 14530974].
SLC1A6 catalyses a step that precedes the step catalysed by ABAT; ADSS1 [PMID 15786719]; ADSS2 [PMID 1592113, 2004783, 14530974]; ASNS [PMID 2564390, 2886907, 14530974]; ASPDH; ASS1 [PMID 518841, 6766737]; ATP1A1 [PMID 2430951, 2477373, 2559024, 2838329, 7521911, 7791878 and 18 more]; ATP1A2 [PMID 2430951, 2477373, 2559024, 2838329, 7521911, 7791878 and 18 more]; ATP1A3 [PMID 2430951, 2477373, 2559024, 2838329, 7521911, 7791878 and 18 more]; ATP1A4 [PMID 2430951, 2477373, 2559024, 2838329, 7521911, 7791878 and 18 more]; ATP1B1 [PMID 2430951, 2477373, 2559024, 2838329, 7521911, 7791878 and 18 more]; ATP1B2 [PMID 2430951, 2477373, 2559024, 2838329, 7521911, 7791878 and 18 more]; ATP1B3 [PMID 2430951, 2477373, 2559024, 2838329, 7521911, 7791878 and 18 more]; CAD [PMID 19472, 2565865, 8619816, 14530974]; DARS1 [PMID 8188258, 11242046, 16116111, 24578174]; DARS2; EARS2; EPRS1 [PMID 8188258, 11242046, 16116111, 24578174]; FPGS [PMID 1409616, 8662720, 10777604, 11242046, 14530974, 16116111 and 1 more]; FXYD2 [PMID 2430951, 2477373, 2559024, 2838329, 7521911, 7791878 and 14 more]; GAD1 [PMID 1924293, 8088791, 10673368, 11242046, 14530974, 14691540 and 4 more]; GAD2 [PMID 1924293, 8088791, 10673368, 11242046, 14530974, 14691540 and 4 more]; GCLC [PMID 7826375, 9675072, 10515893, 10733484, 11242046, 12663448 and 4 more]; GCLM [PMID 7826375, 9675072, 10515893, 10733484, 11242046, 12663448 and 4 more]; GLUL [PMID 8551033, 9359847, 11242046, 14530974, 16116111, 16267323 and 3 more].
SLC1A6 catalyses a step that precedes the step catalysed by GOT1 [PMID 2225456, 3346220, 6930651, 7113743, 7460273, 14530974 and 2 more]; GOT1L1; GPT [PMID 1931970, 9119391, 11242046, 11863375, 14530974, 16116111 and 1 more]; GPT2 [PMID 11863375, 14530974]; NAGS [PMID 7126172]; NKAIN1; NKAIN2; NKAIN3; NKAIN4; PAICS [PMID 2253271, 14530974]; PSAT1 [PMID 11242046, 12633500, 14530974, 16116111, 24578174]; RIMKLA [PMID 11242046, 16116111, 20657015, 21454531, 21644997, 24578174]; SLC17A6 [PMID 8632143, 11242046, 11432869, 11698620, 12151341, 12811560 and 4 more]; SLC17A7 [PMID 8632143, 11001057, 11242046, 11432869, 11698620, 12151341 and 6 more]; SLC17A8 [PMID 8632143, 11242046, 11432869, 11698620, 12151341, 12811560 and 5 more]; SLC24A2 [PMID 9478004, 10484410, 10662833, 11294880, 12379639, 14530974 and 1 more]; SLC24A3 [PMID 9478004, 10484410, 10662833, 11294880, 12379639, 14530974 and 1 more]; SLC24A4; SLC24A5 [PMID 7521911, 7791878, 7859077, 9108121, 11242046, 16116111 and 4 more]; SLC3A2 [PMID 7358676, 11242046, 11417227, 14530974, 14770310, 15151999 and 2 more]; SLC7A11 [PMID 7358676, 11242046, 11417227, 14530974, 14770310, 15151999 and 2 more]; SLC8A1; SLC8A2 [PMID 2484986, 12406570, 14530974].
SLC1A6 controls transport of the chemical L-aspartate(1-) [PMID 7521911, 7791878, 7859077, 9108121, 14530974, 16116111]; L-glutamate(1-) [PMID 7521911, 7791878, 7859077, 9108121, 11242046, 14530974 and 2 more]; sodium(1+) [PMID 7521911, 7791878, 7859077, 9108121, 11242046, 16116111 and 1 more].